Organism: Saccharomyces cerevisiae S288C
Source: Gene Ontology annotations (SGD)

Targets (12):
- MCM2 (S000000119), MCM DNA helicase complex subunit MCM2: target of protein serine/threonine kinase activity, direct assay, PMID 10508166; target of protein serine/threonine kinase activity, mutant phenotype, PMID 10508166; target of protein serine/threonine kinase activity, direct assay, PMID 10805723; target of protein serine/threonine kinase activity, mutant phenotype, PMID 10805723; target of protein serine/threonine kinase activity, direct assay, PMID 19692334; target of protein serine/threonine kinase activity, direct assay, PMID 9407029
- MCM7 (S000000406), DNA replication licensing factor MCM7: target of protein serine/threonine kinase activity, direct assay, PMID 10508166; target of protein serine/threonine kinase activity, mutant phenotype, PMID 10508166
- MCM3 (S000000758), MCM DNA helicase complex subunit MCM3: target of protein serine/threonine kinase activity, direct assay, PMID 10508166; target of protein serine/threonine kinase activity, mutant phenotype, PMID 10508166; target of protein serine/threonine kinase activity, direct assay, PMID 9407029
- DBF4 (S000002459), protein serine/threonine kinase activating protein DBF4: target of protein serine/threonine kinase activity, direct assay, PMID 10508166; target of protein serine/threonine kinase activity, mutant phenotype, PMID 10508166
- MCM6 (S000003169), MCM DNA helicase complex subunit MCM6: target of protein serine/threonine kinase activity, direct assay, PMID 10508166; target of protein serine/threonine kinase activity, mutant phenotype, PMID 10508166; target of protein serine/threonine kinase activity, direct assay, PMID 9407029
- POL1 (S000005046), DNA-directed DNA polymerase alpha catalytic subunit POL1: target of protein serine/threonine kinase activity, direct assay, PMID 10508166
- MCM4 (S000006223), MCM DNA helicase complex subunit MCM4: target of protein serine/threonine kinase activity, direct assay, PMID 10508166; target of protein serine/threonine kinase activity, mutant phenotype, PMID 10508166; target of protein serine/threonine kinase activity, direct assay, PMID 9407029
- CDC45 (S000004093), DNA replication initiation factor CDC45: target of protein serine/threonine kinase activity, direct assay, PMID 10805723; target of protein serine/threonine kinase activity, mutant phenotype, PMID 10805723
- REC107 (S000003782), Rec107p: target of protein serine/threonine kinase activity, direct assay, PMID 18245450; target of protein serine/threonine kinase activity, mutant phenotype, PMID 18245450
- ECO1 (S000001923), Eco1p: target of protein serine/threonine kinase activity, direct assay, PMID 23314252
- RLF2 (S000006222), Rlf2p: target of protein serine/threonine kinase activity, direct assay, PMID 25602519
- CSE4 (S000001532), centromeric DNA-binding histone H3-like protein CSE4: target of protein serine/threonine kinase activity, direct assay, during or as part of positive regulation of protein localization to kinetochore, PMID 34432494

Protein: CDC7
Regulator gene: S000002175, serine/threonine protein kinase CDC7
